Organisms with evidence: Rhodospirillum rubrum, Escherichia coli ATCC 25922
Source: MetaCyc
The source copy stores no step order; order and directions below are inferred from shared metabolites.

Steps:
1. 5'-deoxyadenosine + phosphate => 5-deoxy-α-ribose 1-phosphate + adenine (EC 2.4.2.28)
   enzyme: 5'-deoxyadenosine phosphorylase [Rhodospirillum rubrum], encoded by mtnP (Rru_A0361)
2. 5-deoxy-α-ribose 1-phosphate <=> 5-deoxy-D-ribulose 1-phosphate (EC 5.3.1.23)
   enzyme: 5-deoxyribose-1-phosphate isomerase [Escherichia coli ATCC 25922], encoded by mtnA (J7QBE0)
   enzyme: 5-deoxyribose-1-phosphate isomerase [Rhodospirillum rubrum], encoded by mtnA (Rru_A0360)
3. 5-deoxy-D-ribulose 1-phosphate <=> glycerone phosphate + acetaldehyde (EC 4.1.2.62)
   enzyme: 5-deoxyribulose-1-phosphate aldolase [Escherichia coli ATCC 25922], encoded by ald2 (J7RCN0)
   enzyme: 5-deoxyribulose-1-phosphate aldolase [Rhodospirillum rubrum], encoded by ald2 (Rru_A0359)

Genes (3): mtnP, mtnA, ald2

Pathway name: 5'-deoxyadenosine degradation I

Identifier: PWY-8130
Synonyms: 5'-deoxyadenosine degradation I,5'-deoxyadenosine salvage I
Pathway class: 5'-Deoxyadenosine Degradation
Expected taxonomic range: Bacteria
Key reactions: 5'-deoxyadenosine phosphorylase
